A KEGG ortholog group

[Pathways]
Cell cycle - yeast (map04111)
Meiosis - yeast (map04113)
Ubiquitin mediated proteolysis (map04120)

[Functional classification]
KEGG Orthology (KO) > Brite Hierarchies > Protein families: genetic information processing > Ubiquitin system
KEGG Orthology (KO) > Brite Hierarchies > Protein families: genetic information processing > Chromosome and associated proteins
Ubiquitin system > Ubiquitin ligases (E3) > Multi subunit type E3 > APC/C > Other subunits
Chromosome and associated proteins > Eukaryotic type > Sister chromatid separation proteins > APC/C complex

This ortholog is anaphase-promoting complex subunit SWM1.
KEGG ortholog K12416
Symbol: SWM1, APC13

[Genes in model organisms]
Saccharomyces cerevisiae (budding yeast): SWM1

[References]
Schwickart M et al. Swm1/Apc13 is an evolutionarily conserved subunit of the anaphase-promoting complex stabilizing the association of Cdc16 and Cdc27. Mol Cell Biol 24:3562-76 (2004) doi:10.1128/MCB.24.8.3562-3576.2004
